Ganglioside GalNAcGal(Fuc)-GA1(d18:1(4E))
=========================================

SwissLipids class SLM:000758365.
Synonyms: N-acetyl-beta-D-galactosaminyl-(1->3)-alpha-D-galactosyl-(1->3)-[alpha-L-fucosyl-(1->2)]-beta-D-galactosyl-(1->3)-N-acetyl-beta-D-galactosaminyl-(1->4)-beta-D-galactosyl-(1->4)-beta-D-glucosyl-(1<->1')-ceramide(d18:1(4E))
Parent class: N-acetyl-beta-D-galactosaminyl-(1->3)-alpha-D-galactosyl-(1->3)-[alpha-L-fucosyl-(1->2)]-beta-D-galactosyl-(1->3)-N-acetyl-beta-D-galactosaminyl-(1->4)-beta-D-galactosyl-(1->4)-beta-D-glucosyl-(11')-ceramide
Formula: C65H112N3O37R
SMILES: O[C@H]1[C@H](O[C@@H](O[C@@H]2[C@H]([C@H](O[C@@H]3[C@H](O)[C@H]([C@H](O[C@@H]4[C@H](O[C@@H](OC[C@@H]([C@@H](/C=C/CCCCCCCCCCCCC)O)NC(=O)*)[C@@H]([C@H]4O)O)CO)O[C@@H]3CO)O)O[C@H](CO)[C@@H]2O)NC(C)=O)[C@@H]([C@H]1O[C@H]5O[C@@H]([C@@H]([C@@H]([C@H]5O)O[C@H]6[C@@H]([C@H]([C@@H](O)[C@H](O6)CO)O)NC(C)=O)O)CO)O[C@@H]7O[C@H]([C@H]([C@H]([C@@H]7O)O)O)C)CO
ChEBI: CHEBI:142148
Lipid structures in the class: 85